Families of one transporter superfamily:

1.E.12 - The φAdh Holin (φAdh Holin) Family
1.E.26 - The Holin LLH (Holin LLH) Family

This is Holin VI Superfamily (Transporter Classification Database).